RMND5B (Homo sapiens): relations recorded in Comparative Toxicogenomics Database
Pathway Commons computed the links between genes from records about chemicals. Many just mean that two genes share a chemical or a treatment in the cited papers.

RMND5B has its expression controlled by TGFB1 [PMID 30165855].
RMND5B is affected by (-)-epigallocatechin 3-gallate [PMID 22079256]; 17beta-estradiol [PMID 30165855]; Arsenic [PMID 25304211]; CGP 52608 [PMID 28238834]; Lactic Acid [PMID 30851411]; acrolein [PMID 32845096]; acrylamide [PMID 32763439]; calcitriol [PMID 26485663]; copper(II) sulfate [PMID 19549813]; cyclosporin A [PMID 20106945, 27989131]; hydralazine [PMID 17183730]; ozone [PMID 32845096]; potassium chromate [PMID 22079256]; tert-butyl hydroperoxide [PMID 15336504]; valproic acid [PMID 17183730].
RMND5B is in a complex with RORA.